Candidate Homo sapiens genes, from OCR of the figure and alias matching: TRPM2-AS, IGF2BP2, NUMB, PABPC1, AGO2, HES1, HEY1, NOTCH1

Caption: Schematic of the role of the IGF2BP2-TRPM2-AS/PABPC1-NUMB-NOTCH1 axis in GBC angiogenesis. In GBC cells, IGF2BP2 increases the stability of TRPM2-AS in an m6A-dependent manner, and overexpressed TRPM2-AS in tumors can be transferred to endothelial cells via exosomes and promote endothelial cells angiogenesis by activating the NOTCH1 signaling pathway. Mechanistically, TRPM2-AS promotes the degradation of NUMB mRNA by enhancing the interaction of PABPC1 with NUMB mRNA. Further studies have shown that PABPC1 interacts with AGO2 and then inhibits the expression of NUMB by promoting miR-31-5p and miR-146a-5p-mediated NUMB degradation
Paper: Exosomal long non-coding RNA TRPM2-AS promotes angiogenesis in gallbladder cancer through interacting with PABPC1 to activate NOTCH1 signaling pathway. Zhiqiang He, et al. Mol Cancer. 2024;23(NA). PMC10967197, F10
Pathway figure: The role of the IGF2BP2-TRPM2-AS/PABPC1-NUMB-NOTCH1 axis in GBC angiogenesis
